A KEGG ortholog group

Functional classification
- KEGG Orthology (KO) > Brite Hierarchies > Protein families: genetic information processing > Transfer RNA biogenesis
- Enzymes > 2. Transferases > 2.1  Transferring one-carbon groups > 2.1.1  Methyltransferases > 2.1.1.256  tRNA (guanine6-N2)-methyltransferase
- Transfer RNA biogenesis > Eukaryotic type > tRNA modification factors > Methyltransferases

The ortholog described above: tRNA (guanine(6/7)-N(2))-methyltransferase
KEGG ortholog K28362
Symbol: THUMPD3
EC: 2.1.1.256, 2.1.1.-

Genes in model organisms
- Homo sapiens (human): THUMPD3
- Mus musculus (house mouse): Thumpd3
- Caenorhabditis elegans (nematode): thum-3
- Rattus norvegicus (rat): Thumpd3
- Danio rerio (zebrafish): thumpd3

Cross-references
- GO: 0160117 0160118

References
- Yang WQ et al. THUMPD3-TRMT112 is a m2G methyltransferase working on a broad range of tRNA substrates. Nucleic Acids Res 49:11900-11919 (2021) PMID:34669960
